licheninase (glycosyl hydrolase 16 family) (EC 3.2.1.73): catalytic mechanism

These retaining glysocidases catalyse the hydrolysis of (1->4)-beta-D-glucosidic linkages in beta-D-glucans containing (1->3)- and (1->4)-bonds. They belong to glycosyl hydrolase 16 family.
Reference protein: Beta-glucanase,  (P23904) of Paenibacillus macerans (Bacillus macerans)
Reaction: alpha-maltose (CHEBI:18167) + water (CHEBI:15377) => alpha-D-glucose (CHEBI:17925) + alpha-D-glucose (CHEBI:17925)

Catalytic residues:
- Glu128 (Glu105 in PDB 2ayh chain A, CATH 2.60.120.200): covalent catalysis
- Glu132 (Glu109 in PDB 2ayh chain A, CATH 2.60.120.200): proton shuttle (general acid/base)

Mechanism proposal 1 (rating 3 of 3): This is a retaining glycosidase enzyme, thus the stereochemistry of the anomeric carbon of the sugar product is retained. Glu105 initiates a nuclephilic attack on the anomieric carbon forming a covalent glycosyl-enzyme intermediate through an oxocarbonium-like transition-state. At the same time, Glu109 assists this step as a general acid, to protonate the scissile glycosidic oxygen. Glu102 acts as a general acid, to activate a water molecule, which then makes a nucleophilic attack on teh anomieric carbon, resulting in product release and regeneration of the active site. The second step also proceeds via an oxocarbonium-like transition-state.
Step 1. 
References: Identification of glutamic acid 105 at the active site of Bacillus amyloliquefaciens 1,3-1,4-beta-D-glucan 4-glucanohydrolase using epoxide-based inhibitors. (PMID:1360982); Probing the mechanism of Bacillus 1,3-1,4-beta-D-glucan 4-glucanohydrolases by chemical rescue of inactive mutants at catalytically essential residues. (PMID:9698381); Mechanism of Bacillus 1,3-1,4-beta-D-glucan 4-glucanohydrolases: kinetics and pH studies with 4-methylumbelliferyl beta-D-glucan oligosaccharides. (PMID:9374861); Catalytic itinerary in 1,3-1,4-β-glucanase unraveled by QM/MM metadynamics. Charge is not yet fully developed at the oxocarbenium ion-like transition state. (PMID:22044419); Substrate distortion in the Michaelis complex of Bacillus 1,3-1,4-beta-glucanase. Insight from first principles molecular dynamics simulations. (PMID:16260784)
